Pathway: L-phenylalanine degradation
Organism: Pyricularia oryzae (strain 70-15 / ATCC MYA-4617 / FGSC 8958) (Rice blast fungus) (Magnaporthe oryzae)

Class: Amino-acid degradation

Sub-pathway: acetoacetate and fumarate from L-phenylalanine
Step 3 of 6: 4-hydroxyphenylpyruvate dioxygenase, gene HPD4, UniProt Q96X22, EC 1.13.11.27
  3-(4-hydroxyphenyl)pyruvate + O2 = homogentisate + CO2 [RHEA:16189]
  Cofactors: Fe cation
